Automatic matches of the figure's words to Homo sapiens gene names (unchecked): S100A4, DKK1, LRP6, LRP5, GSK3B, APC, CTNNB1

Caption: Schematic representation of the Wnt signaling pathway and possible points for therapeutic interventions to restrict S100A4-mediated tumor progression and metastasis. Possible therapeutic intervention points downstream of active Wnt signaling complexes act via reducing β-catenin levels, lowering its nuclear accumulation, and/or inhibiting the formation of active target gene (here S100A4) transcription complexes by small molecules. The expression of specific target genes, such as S100A4, can be reduced by targeting its mRNA level by RNAi. Inhibition of intracellular S100A4 protein function is possible via small molecules. Inhibition of extracellular S100A4 can be achieved with S100A4-specific antibodies, interactions with its receptor (here RAGE) by using receptor-specific antibodies.
Paper: S100A4 in Cancer Metastasis: Wnt Signaling-Driven Interventions for Metastasis Restriction. Mathias Dahlmann, et al. Cancers (Basel). 2016 Jun;8(6):59. PMC4931624, Figure 1
Pathway figure: The Wnt signaling pathway and possible points for therapeutic interventions to restrict S100A4-mediated tumor progression and metastasis
